Fatty acid biosynthesis in Brucella suis (strain ATCC 23445 / NCTC 10510)

Class: Lipid metabolism

Member: Acyl carrier protein, gene acpP (BSUIS_A0485), UniProt B0CKE3
  Location: Cytoplasm
  Function: Carrier of the growing fatty acid chain in fatty acid biosynthesis.
  Evidence for the pathway: by sequence model
Member: 3-hydroxydecanoyl-[acyl-carrier-protein] dehydratase, gene fabA (BSUIS_A2010), UniProt B0CK19, EC 4.2.1.59, 5.3.3.14
  a (3R)-hydroxyacyl-[ACP] = a (2E)-enoyl-[ACP] + H2O [RHEA:13097]
  (3R)-hydroxydecanoyl-[ACP] = (2E)-decenoyl-[ACP] + H2O [RHEA:41860]
  (2E)-decenoyl-[ACP] = (3Z)-decenoyl-[ACP] [RHEA:23568]
  Location: Cytoplasm
  Function: Necessary for the introduction of cis unsaturation into fatty acids. Catalyzes the dehydration of (3R)-3-hydroxydecanoyl-ACP to E-(2)-decenoyl-ACP and then its isomerization to Z-(3)-decenoyl-ACP. Can catalyze the dehydratase reaction for beta-hydroxyacyl-ACPs with saturated chain lengths up to 16:0, being most active on intermediate chain length.
  Evidence for the pathway: by sequence model
Member: Beta-ketoacyl-[acyl-carrier-protein] synthase III, gene fabH (BSUIS_A0811), UniProt B0CLA2, EC 2.3.1.180
  malonyl-[ACP] + acetyl-CoA + H(+) = 3-oxobutanoyl-[ACP] + CO2 + CoA [RHEA:12080]
  Location: Cytoplasm
  Evidence for the pathway: by sequence model
